Relations of Homo sapiens KRTAP5-AS1 in Comparative Toxicogenomics Database, through Pathway Commons

KRTAP5-AS1 is affected by 2-palmitoylglycerol [PMID 37199045]; S-(1,2-dichlorovinyl)-L-cysteine [PMID 35811015]; aflatoxin B1 [PMID 27153756]; lipopolysaccharide [PMID 35811015]; silicon dioxide [PMID 25895662]; sodium arsenite [PMID 34032870]; thimerosal [PMID 27188386]; valproic acid [PMID 29154799]; vorinostat [PMID 27188386].